Organism: Homo sapiens
Source: DisGeNet, disease

Members (4):
GNS, HGSNAT, NAGLU, SGSH

Category: MPS III B